Secondary metabolite biosynthesis in Scedosporium apiospermum (Pseudallescheria apiosperma)

Class: Secondary metabolite biosynthesis

Member: Cytochrome P450 monooxygenase BoyC, gene BoyC, UniProt A0A084GDT8, EC 1.-.-.-
  Cofactors: heme
  Location: Membrane; Single-pass membrane protein
  Function: Cytochrome P450 monooxygenase; part of the gene cluster that mediates the biosynthesis of boydines, compounds showing antibacterial activity and that might play an important role in fungal cells to cope with oxygen radicals (PubMed:41652265). BoyC probably catalyzes the second step in the pathway which is the conversion of cyclo-(Phe-Phe) into cyclo-(2,20-dihydroxy-Phe-Phe) (PubMed:41652265). The boydines biosynthesis begins with the non-ribosomal peptide synthetase (NRPS) BoyP which is responsible the formation of the cyclo-(Phe-Phe) core of boydines from the condensation of 2 phenylalanine residues. The cytochrome P450 monooxygenase BoyC then catalyzes the conversion of cyclo-(Phe-Phe) into cyclo-(2,20-dihydroxy-Phe-Phe). After formation of cyclo-(2,20-dihydroxy-Phe-Phe), sulfur is incorporated at the hydroxyl positions 2 and 20 by conjugation with glutathione by the glutathione S-transferase BoyG, followed by its stepwise degradation to the thiol by the aminotranferases BoyI, BoyJ and BoyK. Methylation at the SH groups by the methyltransferase BoyM then yields cyclo-(2,20-dimethylthio-Phe-Phe). Cytochrome P450 monooxygenase BoyF then converts cyclo-(2,20-dimethylthio-Phe-Phe) into phomazine B and phomazine B into boydine A, respectively. The acetyltransferase BoyH then transfers the unsaturated and branched alkyl chain [2R,3S,4S,E]-3-hydroxy-2,4,6-trimethyl-5-oxooct-6-enoic acid produced by the PKS BoyR onto boyidine A to yield boydine B. The conversion of aromatic rings to oxepine rings to further convert boydine B into boydine C might be ensured by the cytochrome P450 monooxygenase BoyY that is not localized in the cluster (Probable).
  Evidence for the pathway: curator inference (PMID:41652265)
Member: Cytochrome P450 monooxygenase BoyF, gene BoyF, UniProt A0A084GDU1, EC 1.-.-.-
  Cofactors: heme
  Location: Membrane; Single-pass membrane protein
  Function: Cytochrome P450 monooxygenase; part of the gene cluster that mediates the biosynthesis of boydines, compounds showing antibacterial activity and that might play an important role in fungal cells to cope with oxygen radicals (PubMed:41652265). Within the pathway, BoyF might catalyze the conversion of cyclo-(2,20-dimethylthio-Phe-Phe) to produce the intermediate phomazine B (PubMed:41652265). The boydines biosynthesis begins with the non-ribosomal peptide synthetase (NRPS) BoyP which is responsible the formation of the cyclo-(Phe-Phe) core of boydines from the condensation of 2 phenylalanine residues. The cytochrome P450 monooxygenase BoyC then catalyzes the conversion of cyclo-(Phe-Phe) into cyclo-(2,20-dihydroxy-Phe-Phe). After formation of cyclo-(2,20-dihydroxy-Phe-Phe), sulfur is incorporated at the hydroxyl positions 2 and 20 by conjugation with glutathione by the glutathione S-transferase BoyG, followed by its stepwise degradation to the thiol by the aminotranferases BoyI, BoyJ and BoyK. Methylation at the SH groups by the methyltransferase BoyM then yields cyclo-(2,20-dimethylthio-Phe-Phe). Cytochrome P450 monooxygenase BoyF then converts cyclo-(2,20-dimethylthio-Phe-Phe) into phomazine B and phomazine B into boydine A, respectively. The acetyltransferase BoyH then transfers the unsaturated and branched alkyl chain [2R,3S,4S,E]-3-hydroxy-2,4,6-trimethyl-5-oxooct-6-enoic acid produced by the PKS BoyR onto boyidine A to yield boydine B. The conversion of aromatic rings to oxepine rings to further convert boydine B into boydine C might be ensured by the cytochrome P450 monooxygenase BoyY that is not localized in the cluster (Probable).
  Evidence for the pathway: curator inference (PMID:41652265)
Member: Glutathione S-transferase BoyG, gene BoyG, UniProt A0A084GDU7, EC 2.5.1.18
  RX + glutathione = an S-substituted glutathione + a halide anion + H(+) [RHEA:16437]
  Evidence for the pathway: curator inference (PMID:41652265)
Member: Acetyltransferase BoyH, gene BoyH, UniProt A0A084GDT7, EC 2.3.1.-
  Location: Membrane; Multi-pass membrane protein
  Function: Acetyltransferase; part of the gene cluster that mediates the biosynthesis of boydines, compounds showing antibacterial activity and that might play an important role in fungal cells to cope with oxygen radicals (PubMed:41652265). Within the pathway, BoyH transfers the unsaturated and branched alkyl chain [2R,3S,4S,E]-3-hydroxy-2,4,6-trimethyl-5-oxooct-6-enoic acid produced by the PKS BoyR onto boyidine A to yield boydine B (Probable). The boydines biosynthesis begins with the non-ribosomal peptide synthetase (NRPS) BoyP which is responsible the formation of the cyclo-(Phe-Phe) core of boydines from the condensation of 2 phenylalanine residues. The cytochrome P450 monooxygenase BoyC then catalyzes the conversion of cyclo-(Phe-Phe) into cyclo-(2,20-dihydroxy-Phe-Phe). After formation of cyclo-(2,20-dihydroxy-Phe-Phe), sulfur is incorporated at the hydroxyl positions 2 and 20 by conjugation with glutathione by the glutathione S-transferase BoyG, followed by its stepwise degradation to the thiol by the aminotranferases BoyI, BoyJ and BoyK. Methylation at the SH groups by the methyltransferase BoyM then yields cyclo-(2,20-dimethylthio-Phe-Phe). Cytochrome P450 monooxygenase BoyF then converts cyclo-(2,20-dimethylthio-Phe-Phe) into phomazine B and phomazine B into boydine A, respectively. The acetyltransferase BoyH then transfers the unsaturated and branched alkyl chain [2R,3S,4S,E]-3-hydroxy-2,4,6-trimethyl-5-oxooct-6-enoic acid produced by the PKS BoyR onto boyidine A to yield boydine B. The conversion of aromatic rings to oxepine rings to further convert boydine B into boydine C might be ensured by the cytochrome P450 monooxygenase BoyY that is not localized in the cluster (Probable).
  Evidence for the pathway: curator inference (PMID:41652265)
Member: Aminotransferase BoyI, gene BoyI, UniProt A0A084GDU4, EC 2.6.1.-
  Cofactors: pyridoxal 5'-phosphate
  Function: Aminotransferase; part of the gene cluster that mediates the biosynthesis of boydines, compounds showing antibacterial activity and that might play an important role in fungal cells to cope with oxygen radicals (PubMed:41652265). Within the pathway, the aminotransferases BoyI and BoyK, and the dipeptidase BoyJ, are responsible of the stepwise degradation of glutathione to thiol at positions 2 and 20 (Probable). The boydines biosynthesis begins with the non-ribosomal peptide synthetase (NRPS) BoyP which is responsible the formation of the cyclo-(Phe-Phe) core of boydines from the condensation of 2 phenylalanine residues. The cytochrome P450 monooxygenase BoyC then catalyzes the conversion of cyclo-(Phe-Phe) into cyclo-(2,20-dihydroxy-Phe-Phe). After formation of cyclo-(2,20-dihydroxy-Phe-Phe), sulfur is incorporated at the hydroxyl positions 2 and 20 by conjugation with glutathione by the glutathione S-transferase BoyG, followed by its stepwise degradation to the thiol by the aminotranferases BoyI, BoyJ and BoyK. Methylation at the SH groups by the methyltransferase BoyM then yields cyclo-(2,20-dimethylthio-Phe-Phe). Cytochrome P450 monooxygenase BoyF then converts cyclo-(2,20-dimethylthio-Phe-Phe) into phomazine B and phomazine B into boydine A, respectively. The acetyltransferase BoyH then transfers the unsaturated and branched alkyl chain [2R,3S,4S,E]-3-hydroxy-2,4,6-trimethyl-5-oxooct-6-enoic acid produced by the PKS BoyR onto boyidine A to yield boydine B. The conversion of aromatic rings to oxepine rings to further convert boydine B into boydine C might be ensured by the cytochrome P450 monooxygenase BoyY that is not localized in the cluster (Probable).
  Evidence for the pathway: curator inference (PMID:41652265)
Member: Gamma-glutamyl cyclotransferase BoyK, gene BoyK, UniProt A0A084GDU2, EC 4.3.2.9
  an alpha-(gamma-L-glutamyl)-L-amino acid = 5-oxo-L-proline + an L-alpha-amino acid [RHEA:20505]
  Function: Gamma-glutamyl cyclotransferase; part of the gene cluster that mediates the biosynthesis of boydines, compounds showing antibacterial activity and that might play an important role in fungal cells to cope with oxygen radicals (PubMed:41652265). Within the pathway, the aminotransferases BoyI and BoyK, and the dipeptidase BoyJ, are responsible of the stepwise degradation of glutathione to thiol at positions 2 and 20 (Probable). The boydines biosynthesis begins with the non-ribosomal peptide synthetase (NRPS) BoyP which is responsible the formation of the cyclo-(Phe-Phe) core of boydines from the condensation of 2 phenylalanine residues. The cytochrome P450 monooxygenase BoyC then catalyzes the conversion of cyclo-(Phe-Phe) into cyclo-(2,20-dihydroxy-Phe-Phe). After formation of cyclo-(2,20-dihydroxy-Phe-Phe), sulfur is incorporated at the hydroxyl positions 2 and 20 by conjugation with glutathione by the glutathione S-transferase BoyG, followed by its stepwise degradation to the thiol by the aminotranferases BoyI, BoyJ and BoyK. Methylation at the SH groups by the methyltransferase BoyM then yields cyclo-(2,20-dimethylthio-Phe-Phe). Cytochrome P450 monooxygenase BoyF then converts cyclo-(2,20-dimethylthio-Phe-Phe) into phomazine B and phomazine B into boydine A, respectively. The acetyltransferase BoyH then transfers the unsaturated and branched alkyl chain [2R,3S,4S,E]-3-hydroxy-2,4,6-trimethyl-5-oxooct-6-enoic acid produced by the PKS BoyR onto boyidine A to yield boydine B. The conversion of aromatic rings to oxepine rings to further convert boydine B into boydine C might be ensured by the cytochrome P450 monooxygenase BoyY that is not localized in the cluster (Probable).
  Evidence for the pathway: curator inference (PMID:41652265)
Member: O-methyltransferase boyM, gene BoyM, UniProt A0A084GDU6, EC 2.1.1.-
  Function: O-methyltransferase; part of the gene cluster that mediates the biosynthesis of boydines, compounds showing antibacterial activity and that might play an important role in fungal cells to cope with oxygen radicals (PubMed:41652265). Within the pathway, BoyM probably methylates the two thiol groups at positions 2 and 20 to produce the intermediate cyclo-(2,20-dimethylthio-Phe-Phe) (Probable). The boydines biosynthesis begins with the non-ribosomal peptide synthetase (NRPS) BoyP which is responsible the formation of the cyclo-(Phe-Phe) core of boydines from the condensation of 2 phenylalanine residues. The cytochrome P450 monooxygenase BoyC then catalyzes the conversion of cyclo-(Phe-Phe) into cyclo-(2,20-dihydroxy-Phe-Phe). After formation of cyclo-(2,20-dihydroxy-Phe-Phe), sulfur is incorporated at the hydroxyl positions 2 and 20 by conjugation with glutathione by the glutathione S-transferase BoyG, followed by its stepwise degradation to the thiol by the aminotranferases BoyI, BoyJ and BoyK. Methylation at the SH groups by the methyltransferase BoyM then yields cyclo-(2,20-dimethylthio-Phe-Phe). Cytochrome P450 monooxygenase BoyF then converts cyclo-(2,20-dimethylthio-Phe-Phe) into phomazine B and phomazine B into boydine A, respectively. The acetyltransferase BoyH then transfers the unsaturated and branched alkyl chain [2R,3S,4S,E]-3-hydroxy-2,4,6-trimethyl-5-oxooct-6-enoic acid produced by the PKS BoyR onto boyidine A to yield boydine B. The conversion of aromatic rings to oxepine rings to further convert boydine B into boydine C might be ensured by the cytochrome P450 monooxygenase BoyY that is not localized in the cluster (Probable).
  Evidence for the pathway: curator inference (PMID:41652265)
Member: Nonribosomal peptide synthetase BoyP, gene BoyP, UniProt A0A084GDU3, EC 6.3.2.-
  Cofactors: pantetheine 4'-phosphate
  Function: Nonribosomal peptide synthetase; part of the gene cluster that mediates the biosynthesis of boydines, compounds showing antibacterial activity and that might play an important role in fungal cells to cope with oxygen radicals (PubMed:41652265). The non-ribosomal peptide synthetase (NRPS) BoyP is responsible the formation of the cyclo-(Phe-Phe) core of boydines from the condensation of 2 phenylalanine residues (PubMed:41652265). The cytochrome P450 monooxygenase BoyC then catalyzes the conversion of cyclo-(Phe-Phe) into cyclo-(2,20-dihydroxy-Phe-Phe). After formation of cyclo-(2,20-dihydroxy-Phe-Phe), sulfur is incorporated at the hydroxyl positions 2 and 20 by conjugation with glutathione by the glutathione S-transferase BoyG, followed by its stepwise degradation to the thiol by the aminotranferases BoyI, BoyJ and BoyK. Methylation at the SH groups by the methyltransferase BoyM then yields cyclo-(2,20-dimethylthio-Phe-Phe). Cytochrome P450 monooxygenase BoyF then converts cyclo-(2,20-dimethylthio-Phe-Phe) into phomazine B and phomazine B into boydine A, respectively. The acetyltransferase BoyH then transfers the unsaturated and branched alkyl chain [2R,3S,4S,E]-3-hydroxy-2,4,6-trimethyl-5-oxooct-6-enoic acid produced by the PKS BoyR onto boyidine A to yield boydine B. The conversion of aromatic rings to oxepine rings to further convert boydine B into boydine C might be ensured by the cytochrome P450 monooxygenase BoyY that is not localized in the cluster (Probable).
  Evidence for the pathway: curator inference (PMID:41652265)
Member: Highly reducing polyketide synthase BoyR, gene BoyR, UniProt A0A084GDT6, EC 2.3.1.-
  Function: Highly reducing polyketide synthase; part of the gene cluster that mediates the biosynthesis of boydines, compounds showing antibacterial activity and that might play an important role in fungal cells to cope with oxygen radicals (PubMed:41652265). Within the pathway, BoyR produces the unsaturated and branched alkyl chain [2R,3S,4S,E]-3-hydroxy-2,4,6-trimethyl-5-oxooct-6-enoic acid using one acetyl-CoA starter unit and three malonyl-CoA units for chain elongation (Probable). Two of the carbonyl groups on the alkyl chain undergo reduction, and one of the resulting hydroxyl groups is removed. This process requires the presence of KR and DH domains in the PKS. In addition, three methyl groups are branched on the polyketide chain in boydines, which implies the presence of a cMT domain in the PKS. The ER domain does not seem to be functional, as the sole C-C double bond generated by the KR and DH domains is maintained in the alkyl chain (Probable). The boydines biosynthesis begins with the non-ribosomal peptide synthetase (NRPS) BoyP which is responsible the formation of the cyclo-(Phe-Phe) core of boydines from the condensation of 2 phenylalanine residues. The cytochrome P450 monooxygenase BoyC then catalyzes the conversion of cyclo-(Phe-Phe) into cyclo-(2,20-dihydroxy-Phe-Phe). After formation of cyclo-(2,20-dihydroxy-Phe-Phe), sulfur is incorporated at the hydroxyl positions 2 and 20 by conjugation with glutathione by the glutathione S-transferase BoyG, followed by its stepwise degradation to the thiol by the aminotranferases BoyI, BoyJ and BoyK. Methylation at the SH groups by the methyltransferase BoyM then yields cyclo-(2,20-dimethylthio-Phe-Phe). Cytochrome P450 monooxygenase BoyF then converts cyclo-(2,20-dimethylthio-Phe-Phe) into phomazine B and phomazine B into boydine A, respectively. The acetyltransferase BoyH then transfers the unsaturated and branched alkyl chain [2R,3S,4S,E]-3-hydroxy-2,4,6-trimethyl-5-oxooct-6-enoic acid produced by the PKS BoyR onto boyidine A to yield boydine B. The conversion of aromatic rings to oxepine rings to further convert boydine B into boydine C might be ensured by the cytochrome P450 monooxygenase BoyY that is not localized in the cluster (Probable).
  Evidence for the pathway: curator inference (PMID:41652265)
Member: Cytochrome P450 monooxygenase BoyY, gene BoyY, UniProt A0A084FUY7, EC 1.-.-.-
  Cofactors: heme
  Location: Membrane; Single-pass membrane protein
  Function: Cytochrome P450 monooxygenase that might be involved in the biosynthesis of boydines, compounds showing antibacterial activity and that might play an important role in fungal cells to cope with oxygen radicals (PubMed:41652265). BoyY is not part of the boydines BGC and is predicted to catalyze the conversion of aromatic rings of boydines pathway intermediates to oxepine rings (Probable). The boydines biosynthesis begins with the non-ribosomal peptide synthetase (NRPS) BoyP which is responsible the formation of the cyclo-(Phe-Phe) core of boydines from the condensation of 2 phenylalanine residues. The cytochrome P450 monooxygenase BoyC then catalyzes the conversion of cyclo-(Phe-Phe) into cyclo-(2,20-dihydroxy-Phe-Phe). After formation of cyclo-(2,20-dihydroxy-Phe-Phe), sulfur is incorporated at the hydroxyl positions 2 and 20 by conjugation with glutathione by the glutathione S-transferase BoyG, followed by its stepwise degradation to the thiol by the aminotranferases BoyI, BoyJ and BoyK. Methylation at the SH groups by the methyltransferase BoyM then yields cyclo-(2,20-dimethylthio-Phe-Phe). Cytochrome P450 monooxygenase BoyF then converts cyclo-(2,20-dimethylthio-Phe-Phe) into phomazine B and phomazine B into boydine A, respectively. The acetyltransferase BoyH then transfers the unsaturated and branched alkyl chain [2R,3S,4S,E]-3-hydroxy-2,4,6-trimethyl-5-oxooct-6-enoic acid produced by the PKS BoyR onto boyidine A to yield boydine B. The conversion of aromatic rings to oxepine rings to further convert boydine B into boydine C might be ensured by the cytochrome P450 monooxygenase BoyY that is not localized in the cluster (Probable).
  Evidence for the pathway: curator inference (PMID:41652265)
